MNXR121669: hydroxylamine:acceptor oxidoreductase

Reaction: H(+) + hydrazine + H2O = NH4(+) + hydroxylamine
Mass and charge balanced.
Compounds:
- H(+) (MNXM1; mnx:PROTON), H, charge 1, SMILES [H+]
- hydrazine (MNXM728383; chebi:15571), H4N2, charge 0, SMILES [H]N([H])N([H])[H]
- H2O (WATER; mnx:WATER), H2O, charge 0, SMILES [H]O[H]
- NH4(+) (MNXM729302; chebi:28938), H4N, charge 1, SMILES [H][N+]([H])([H])[H]
- hydroxylamine (MNXM730229; chebi:15429), H3NO, charge 0, SMILES [H]ON([H])[H]
EC numbers: 1.7.99.8 (Transferred entry: 1.7.2.8); 3.-.-.-

The same reaction in each source database:
- MetaCyc RXN-3461: hydrazine + H2O + H+ <= ammonium + hydroxylamine
- Rhea 11928: hydroxylamine + NH4(+) = hydrazine + H2O + H(+)
- ModelSEED rxn04959 (hydroxylamine:acceptor oxidoreductase; R07173; hydrazine hydrolase): NH3 + Hydroxylamine = H2O + H+ + Hydrazine
- ModelSEED rxn23851 (hydrazine hydrolase; RXN-3461.c; hydroxylamine:acceptor oxidoreductase): NH3 + Hydroxylamine = H2O + H+ + Hydrazine
